Caption: Model of HCV particle production. (a) HCV particle formation starts on or near the surface of LDs, most probably concurrently with envelopment at the ER, and continues through the secretory pathway in association with components of VLDL synthesis in order to produce a mature form of lipoviroparticles coupled with the specific lipoproteins (depicted by yellow color). (b) Core interacts with NS5A on the surface or in the close proximity of LDs so the viral RNA can be packed into the newly formed core oligomers. This event most probably triggers the capsid assembly. p7 recruits the core assembly intermediate to the ER membrane and is necessary for the final steps of capsid assembly and the initiation of budding. NS2 brings replication and assembly sites in the close vicinity through its interaction between glycoproteins, E1 and E2, and NS3/4A
Paper: HCV core protein and virus assembly: what we know without structures. Katarzyna Gawlik, et al. Immunol Res. 2014 Oct;60(1):1-10. PMC6659715, F2
Pathway figure: Model of HCV particle production
